Organism: Campylobacter jejuni subsp. jejuni serotype O:6 (strain 81116 / NCTC 11828)

Sub-pathway: acetyl-CoA from acetate
Step 1 of 2: Acetate kinase, gene ackA (C8J_0657), UniProt A8FLB9, EC 2.7.2.1
  acetate + ATP = acetyl phosphate + ADP [RHEA:11352]
  Cofactors: Mg(2+), Mn(2+)
  Location: Cytoplasm
  Function: Catalyzes the formation of acetyl phosphate from acetate and ATP. Can also catalyze the reverse reaction.
  Evidence for the pathway: by sequence model

Pathway: acetyl-CoA biosynthesis (metabolic intermediate biosynthesis) in Campylobacter jejuni subsp. jejuni serotype O:6 (strain 81116 / NCTC 11828).
